A KEGG ortholog group

Reactions catalysed
ATP + 3-Methylcrotonyl-CoA + HCO3- <=> ADP + Orthophosphate + 3-Methylglutaconyl-CoA (R04138)

Pathways
Valine, leucine and isoleucine degradation (map00280)
Metabolic pathways (map01100)

Modules
Leucine degradation, leucine => acetoacetate + acetyl-CoA (M00036)

Diseases
3-Methylcrotonylglycinuria (H00181)

Functional classification
Enzymes > 6. Ligases > 6.4  Forming carbon-carbon bonds > 6.4.1  Ligases that form carbon-carbon bonds (only sub-subclass identified to date) > 6.4.1.4  methylcrotonoyl-CoA carboxylase

Name of this ortholog: 3-methylcrotonyl-CoA carboxylase beta subunit
KEGG ortholog K01969
Symbol: MCCC2, accD1
EC: 6.4.1.4

Genes in model organisms
Homo sapiens (human): MCCC2
Mus musculus (house mouse): Mccc2
Drosophila melanogaster (fruit fly): Mccc2
Caenorhabditis elegans (nematode): mccc-2
Arabidopsis thaliana (thale cress): MCCB
Rattus norvegicus (rat): Mccc2
Danio rerio (zebrafish): si:ch211-198n5.11, mccc2
Oryza sativa japonica (Japanese rice): 4345605
Mycobacterium tuberculosis H37Rv: accD1
Pseudomonas aeruginosa PAO1: liuB

Cross-references
COG: COG4799
GO: 0004485

References
Chu CH and Cheng D. Expression, purification, characterization of human 3-methylcrotonyl-CoA carboxylase (MCCC). Protein Expr Purif 53:421-7 (2007) PMID:17360195
Ehebauer MT et al. Characterization of the mycobacterial acyl-CoA carboxylase holo complexes reveals their functional expansion into amino acid catabolism. PLoS Pathog 11:e1004623 (2015) PMID:25695631
